Pathway: riboflavin biosynthesis
Organism: Vibrio cholerae serotype O1 (strain ATCC 39541 / Classical Ogawa 395 / O395)

Class: Cofactor biosynthesis

Sub-pathway: 2-hydroxy-3-oxobutyl phosphate from D-ribulose 5-phosphate
Step 1 of 1: 3,4-dihydroxy-2-butanone 4-phosphate synthase, gene ribB (VC0395_0181), UniProt A5F159, EC 4.1.99.12
  D-ribulose 5-phosphate = (2S)-2-hydroxy-3-oxobutyl phosphate + formate + H(+) [RHEA:18457]
  Cofactors: Mg(2+), Mn(2+)
  Function: Catalyzes the conversion of D-ribulose 5-phosphate to formate and 3,4-dihydroxy-2-butanone 4-phosphate.
  Evidence for the pathway: by sequence model
